Dimethylallyl diphosphate biosynthesis in Shigella sonnei (strain Ss046)

Class: Isoprenoid biosynthesis

Sub-pathway: dimethylallyl diphosphate from (2E)-4-hydroxy-3-methylbutenyl diphosphate
Step 1 of 1: 4-hydroxy-3-methylbut-2-enyl diphosphate reductase, gene ispH (SSON_0034), UniProt Q3Z5Y1, EC 1.17.7.4
  isopentenyl diphosphate + 2 oxidized [2Fe-2S]-[ferredoxin] + H2O = (2E)-4-hydroxy-3-methylbut-2-enyl diphosphate + 2 reduced [2Fe-2S]-[ferredoxin] + 2 H(+) [RHEA:24488]
  dimethylallyl diphosphate + 2 oxidized [2Fe-2S]-[ferredoxin] + H2O = (2E)-4-hydroxy-3-methylbut-2-enyl diphosphate + 2 reduced [2Fe-2S]-[ferredoxin] + 2 H(+) [RHEA:24825]
  Cofactors: [4Fe-4S] cluster
  Function: Catalyzes the conversion of 1-hydroxy-2-methyl-2-(E)-butenyl 4-diphosphate (HMBPP) into a mixture of isopentenyl diphosphate (IPP) and dimethylallyl diphosphate (DMAPP). Acts in the terminal step of the DOXP/MEP pathway for isoprenoid precursor biosynthesis.
  Evidence for the pathway: by sequence model

Sub-pathway: dimethylallyl diphosphate from isopentenyl diphosphate
Step 1 of 1: Isopentenyl-diphosphate Delta-isomerase, gene idi (SSON_3042), UniProt Q3YXY0, EC 5.3.3.2
  isopentenyl diphosphate = dimethylallyl diphosphate [RHEA:23284]
  Cofactors: Mg(2+), Mn(2+)
  Location: Cytoplasm
  Function: Catalyzes the 1,3-allylic rearrangement of the homoallylic substrate isopentenyl (IPP) to its highly electrophilic allylic isomer, dimethylallyl diphosphate (DMAPP).
  Evidence for the pathway: by sequence model
